Lansoprazole Drug Metabolism Action Pathway (PW144573)

Organism: Homo sapiens
Category: Drug Action

Compounds and other labels in the diagram
Lansoprazole